OCT2-TLE4 complex

Organism: Homo sapiens

Subunits:
POU domain, class 2, transcription factor 2 (POU2F2, UniProt P09086). Transcription factor that specifically binds to the octamer motif (5'-ATTTGCAT-3'). Regulates transcription in a number of tissues in addition to activating immunoglobulin gene expression. Modulates transcription transactivation by NR3C1, AR and PGR. Isoform 5 activates the U2 small nuclear RNA (snRNA) promoter.
Transducin-like enhancer protein 4 (TLE4, UniProt Q04727). Transcriptional corepressor that binds to a number of transcription factors. Inhibits the transcriptional activation mediated by PAX5, and by CTNNB1 and TCF family members in Wnt signaling. The effects of full-length TLE family members may be modulated by association with dominant-negative AES. Essential for the transcriptional repressor activity of SIX3 during retina and lens development and for SIX3 transcriptional auto-repression (By similarity).